One subsystem of OptFlux repository model iVW583, a genome-scale metabolic model of an organism that the file does not name: 12 reactions and 12 genes.

1. alanine dehydrogenase, EC 1.4.1.1
   NADH + NH3 + PYR ⇌ ALA + NAD  (cytoplasm)
   Genes: Contig1124.orf2

2. alanine transaminase, EC 2.6.1.2
   GLU + PYR ⇌ AKG + ALA  (cytoplasm)
   Genes: G_0013

3. aspartate transaminase, EC 2.6.1.1
   GLU + OA ⇌ AKG + ASP  (cytoplasm)
   Genes: Contig1912.orf5

4. aspartate 1-decarboxylase, EC 4.1.1.11
   ASP → bALA + CO2  (cytoplasm)
   Genes: Contig264.orf2

5. aspartate 1-decarboxylase, EC 4.1.1.11
   ASP → bALA + CO2  (cytoplasm)
   Genes: Contig2131.orf5

6. aspartate 1-decarboxylase, EC 4.1.1.11
   ASP → bALA + CO2  (cytoplasm)
   Genes: Contig1956.orf1

7. argininosuccinate synthase, EC 6.3.4.5
   ASP + ATP + CITR ⇌ AMP + ARGSUCC + PPI  (cytoplasm)
   Genes: Contig1191.orf2

8. argininosuccinate lyase, EC 4.3.2.1
   ARGSUCC ⇌ ARG + FUM  (cytoplasm)
   Genes: Contig1784.orf5

9. asparagine synthase, EC 6.3.5.4
   ASP + ATP + GLN → AMP + ASN + GLU + PPI  (cytoplasm)
   Genes: Contig1549.orf1

10. asparagine synthase, EC 6.3.5.4
   ASP + ATP + GLN → AMP + ASN + GLU + PPI  (cytoplasm)
   Genes: Contig1707.orf2

11. asparagine synthase, EC 6.3.5.4
   ASP + ATP + GLN → AMP + ASN + GLU + PPI  (cytoplasm)
   Genes: Contig1762.orf3

12. alanine racemase, EC 5.1.1.1
   ALA ⇌ DALA  (cytoplasm)
   Genes: Contig1830.orf2

Genes: Contig1124.orf2, Contig1912.orf5, G_0013, Contig264.orf2, Contig2131.orf5, Contig1956.orf1, Contig1784.orf5, Contig1830.orf2, Contig1191.orf2, Contig1549.orf1, Contig1707.orf2, Contig1762.orf3

Subsystem: Alanine and aspartate metabolism